Candidate Homo sapiens genes, from OCR of the figure and alias matching: EGF, NOTCH2, NOTCH4, NOTCH1, NOTCH3

Caption: Notch receptor involved in several biological processes has three domains: NECD, NTD, and NICD. The NECD comprises a set of EGF-like repeats which undergo glycosylation. (1) The properly folded EGF repeats of NECD are modified with glycans added by glycan-specific enzymes and (2) these glycans are further extended in the Golgi apparatus or even also in the ER. (3) Sugar decorated Notch is transported to the cell membrane through membrane-bound vesicles. (4) After ligand (Delta, Jagged) binding, the ADAM proteases and γ-secretases execute Notch S2 and S3 cleavage, respectively, ultimately releasing the NICD that moves to the nucleus (5) where it binds the Notch pathway effector proteins to induce the expression of Notch target genes.
Paper: Structure, function, and pathology of protein O-glucosyltransferases. Muhammad Zubair Mehboob, et al. Cell Death Dis. 2021 Jan;12(1):71. PMC7803782, F2
Pathway figure: Structure, function, and pathology of protein O-glucosyltransferases
